haloduracin β, haloduracin α biosynthetic gene cluster from Bacillus halodurans C-125 (MIBiG BGC0000517)

Organism: Bacillus halodurans C-125 (NCBI taxon 272558)
Biosynthetic class: ribosomal, RiPP (RiPP type Lanthipeptide; peptidases HalT; precursor peptide HalA1, core CAWYNISCRLGNKGAYCTLTVECMPSCN; thioether crosslink between residues 7 and 17; thioether crosslink between residues 18 and 23; thioether crosslink between residues 20 and 27)
Locus: BA000004.3, positions 476922-486037. Evidence linking the locus to the compound: Enzymatic assays; Heterologous expression; Gene expression correlated with compound production
Annotation: completeness complete, quality questionable.

Compounds
haloduracin β: C103H155N27O27S4, 2330.0500 Da; bioactivity: antibacterial, inhibitor
haloduracin α: C130H196N36O37S6, 3045.2900 Da; bioactivity: antibacterial, inhibitor

The lantibiotic synthetases complete dehydration and cyclization so reaction type was marked as other. 

Genes, in cluster order
HalT (BAB04170.1; 724 aa, - strand): lantibiotic haloduracin protease and transporter. predicted role: transport; domains Peptidase_C39
HalM2 (BAB04171.1; 990 aa, - strand): Class II lantibiotic synthetase. role: scaffold biosynthesis (shown by other in vivo study; activity assay); domains DUF4135, LANC_like
HalA2 (BAB04172.1; 65 aa, - strand): lantibiotic haloduracin precursor. role: precursor biosynthesis (shown by activity assay)
HalA1 (BAB04173.1; 69 aa, + strand): lantibiotic haloduracin precursor. role: precursor biosynthesis (shown by activity assay); domains mature_ha
HalM1 (BAB04174.1; 1059 aa, + strand): Class II lantibiotic synthetase. role: scaffold biosynthesis (shown by other in vivo study; activity assay); domains DUF4135, LANC_like

References: PMID 17085596, PMID 17233677, PMID 18940665, PMID 19678697, PMID 22003874